L-lysine biosynthesis I

Organism: Escherichia coli K-12 MG1655
Source: EcoCyc 27.1

Steps:
1. L-aspartate + ATP => L-aspartyl-4-phosphate + ADP (EC 2.7.2.4; ASPARTATEKIN-RXN)
   enzyme: aspartate kinase, encoded by thrA (b0002); activated by L-homoserine; inhibited by L-threonine (competitive), L-lysine; Km L-aspartyl-4-phosphate 17 µM, ADP 250 µM, ATP 980 µM, L-aspartate 970 µM; evidence: experimental, PMID 11368768
   enzyme: aspartate kinase, encoded by lysC (b4024); inhibited by L-lysine (allosteric), S-(2-aminoethyl)-L-cysteine, L-leucine; Km L-aspartate 510 µM, L-aspartate 600 µM, L-aspartyl-4-phosphate 17 µM, ADP 250 µM, ATP 220 µM, L-aspartate 320 µM; kcat L-aspartate 98 /s; evidence: experimental, PMID 11368768, 14623187, 6249791. Note: The Ki for L-lysine is 0.391 mM [PMID 11368768]. A variety of other inhibitors and alternative substrates have been reported [PMID 8914836].
   enzyme: aspartate kinase, encoded by metL (b3940); evidence: experimental, PMID 4889171
2. H+ + NADPH + L-aspartyl-4-phosphate <=> NADP+ + phosphate + L-aspartate-semialdehyde (EC 1.2.1.11; ASPARTATE-SEMIALDEHYDE-DEHYDROGENASE-RXN)
   enzyme: aspartate-semialdehyde dehydrogenase, encoded by asd (b3433); inhibited by K+, Na+, borate, L-cystine, tris, L-2-amino-4-oxo-5-chloropentanoate (competitive), N-ethylmaleimide (noncompetitive), glutathione, iodoacetate (noncompetitive), ammonium, p-hydroxymercuribenzoate (noncompetitive), 5,5'-dithio-bis-2-nitrobenzoate; Km phosphate 2900 µM, NADPH 29 µM, L-aspartyl-4-phosphate 22 µM, L-aspartate-semialdehyde 110 µM, phosphate 10000 µM, NADP+ 144 µM; evidence: experimental, PMID 14726201. Note: L-2-amino-4-oxo-5-chloropentanoic acid is an irreversible competitive inhibitor that binds the active-site cysteine [PMID 6102911]. Glutathione is an inhibitor in its oxidized state [PMID 14726201].
3. pyruvate + L-aspartate-semialdehyde => (2S,4S)-4-hydroxy-2,3,4,5-tetrahydrodipicolinate + H2O + H+ (EC 4.3.3.7; DIHYDRODIPICSYN-RXN)
   enzyme: 4-hydroxy-tetrahydrodipicolinate synthase, encoded by dapA (b2478); inhibited by (S)-2-bromopropanoate (competitive), hydroxypyruvate, S-(2-aminoethyl)-L-cysteine, dipicolinate (competitive), 2-oxopimelate (irreversible), 3-bromopyruvate (competitive), L-lysine (mixed), succinate semialdehyde (competitive), dipicolinate, L-lysine (allosteric), 3-bromopyruvate; Km L-aspartate-semialdehyde 130 µM, pyruvate 160 µM, L-aspartate-semialdehyde 110 µM, L-aspartate-semialdehyde 140 µM, L-aspartate-semialdehyde 230 µM, L-aspartate-semialdehyde 290 µM, pyruvate 150 µM, pyruvate 250 µM, pyruvate 300 µM, pyruvate 360 µM, pyruvate 370 µM, pyruvate 380 µM, L-aspartate-semialdehyde 111 µM, pyruvate 260 µM; kcat pyruvate 78 /s, L-aspartate-semialdehyde 223 /s, pyruvate 1.2 /s, pyruvate 9.8 /s, pyruvate 45 /s, pyruvate 75 /s, pyruvate 124 /s; evidence: experimental, PMID 15686899, 22386717, 3514578, 1463470, 7832769, 8993314, 9048556, 14580236, 15066435, 15194235, 18787203, 20025926, 20503968. Note: The enzyme was initially purified from E. coli W [PMID 4910051].  (S)-lysine is a mixed inhibitor and has an effect on the initial steps of the reaction, including pyruvate binding and Schiff base formation [PMID 15194235]. Lysine binding is cooperative [PMID 8993314].  (R)-ASA is neither a substrate nor an inhibitor of the enzyme [PMID 14580236].
4. (2S,4S)-4-hydroxy-2,3,4,5-tetrahydrodipicolinate + NAD(P)H + H+ => (S)-2,3,4,5-tetrahydrodipicolinate + NAD(P)+ + H2O (EC 1.17.1.8; RXN-14014)
   enzyme: 4-hydroxy-tetrahydrodipicolinate reductase, encoded by dapB (b0031); inhibited by NADP+ (competitive), dipicolinate (competitive), isophthalate (competitive), phosphate; Km NADH 1.6 µM, NADPH 5.6 µM; evidence: experimental, PMID 6094578, 7893644, 8873595, 18710263, 20503968. Note: Initial purification of the enzyme may have utilized an E. coli W strain [PMID 4151489].  An unusually wide variety of pyridine nucleotides can serve as substrates for the enzyme [PMID 7893644].
5. H2O + (S)-2,3,4,5-tetrahydrodipicolinate + succinyl-CoA => N-succinyl-2-amino-6-ketopimelate + coenzyme A (EC 2.3.1.117; TETHYDPICSUCC-RXN)
   enzyme: tetrahydrodipicolinate succinylase, encoded by dapD (b0166); inhibited by Zn2+, Co2+, Cu2+; Km (S)-2,3,4,5-tetrahydrodipicolinate 20 µM, (S)-2,3,4,5-tetrahydrodipicolinate 22 µM, succinyl-CoA 15 µM; evidence: experimental, PMID 6365916. Note: The E. coli strain used for purification of the enzyme by [PMID 6365916] was not specified.  The reaction equilibrium lies predominantly in favor of product formation in physiological pH: the reaction rate in the forward direction is 380-fold greater than in the reverse direction [PMID 6365916].
6. L-glutamate + N-succinyl-2-amino-6-ketopimelate <=> 2-oxoglutarate + N-succinyl-L,L-2,6-diaminopimelate (EC 2.6.1.17; SUCCINYLDIAMINOPIMTRANS-RXN)
   enzyme: N-succinyldiaminopimelate aminotransferase, encoded by argD (b3359); cofactors: pyridoxal 5'-phosphate; inhibited by 2-oxoglutarate, hydroxylamine; Km L-glutamate 1210 µM, N-succinyl-L,L-2,6-diaminopimelate 75 µM; kcat N-succinyl-L,L-2,6-diaminopimelate 0.3 /s; evidence: experimental, PMID 10074354, 13734750. Note: The aminotransferase reaction can be assayed in both directions, but is physiologically favored in the N-succinyl-L,L-2,6-diaminopimelate biosynthesis direction [PMID 10074354, 25243376].  The enzyme was first purified from E. coli W [PMID 13734750] and further characterized from this organism (ATCC 9637).  2-ketoglutarate inhibits the reaction in both directions when it is added in excess [PMID 13734750].  The equilibrium constant for this reaction is very near to 1 [PMID 13734750].   An alternate Km for L-glutamate of 5.2 mM has been reported [PMID 13734750].  Although this reaction has been reported to be highly specific for L-glutamate [PMID 13734750], other results indicate that glutamine, ornithine, norvaline, and homoserine can all serve as amino donors in place of L-glutamate [PMID 13734750, 10074354].
   enzyme: N-succinyldiaminopimelate aminotransferase, encoded by serC (b0907); cofactors: pyridoxal 5'-phosphate; evidence: experimental, PMID 25243376
7. H2O + N-succinyl-L,L-2,6-diaminopimelate => L,L-diaminopimelate + succinate (EC 3.5.1.18; SUCCDIAMINOPIMDESUCC-RXN)
   enzyme: succinyl-diaminopimelate desuccinylase, encoded by dapE (b2472); cofactors: Zn2+, Co2+; Km N-succinyl-L,L-2,6-diaminopimelate 410 µM; evidence: experimental, PMID 3276674
8. L,L-diaminopimelate <=> meso-diaminopimelate (EC 5.1.1.7; DIAMINOPIMEPIM-RXN)
   enzyme: diaminopimelate epimerase, encoded by dapF (b3809); inhibited by (2S,3R,6S)-3-fluoro-2,6-diaminopimelate (competitive), a lanthionine isomer (competitive), N-hydroxy DAP (competitive), N-amino DAP, (2R,3S,6S)-2,6-diamino-3-hydroxy-diaminopimelate (competitive), (2R,3S,6S)-3-fluoro-2,6-diaminopimelate (competitive), (2R,3R,6S)-3-fluoro-2,6-diaminopimelate (competitive), 2-(4-amino-4-carboxybutyl)aziridine-2-carboxylate (irreversible), 3-chlorodiaminopimelate (competitive), 4-methylene DAP (noncompetitive), (2S,3R,6S)-2,6-diamino-3-hydroxydiaminopimelate (competitive), (2S,3S,6S)-3-fluoro-2,6-diaminopimelate (competitive), 3-chlorodiaminopimelate, 2-(4-amino-4-carboxybutyl)aziridine-2-carboxylate; Km L,L-diaminopimelate 129 µM, L,L-diaminopimelate 238 µM; kcat L,L-diaminopimelate 120 /s, L,L-diaminopimelate 132 /s; evidence: experimental, PMID 3056252, 3031013, 2689171, 23838343. Note: The enzyme was initially purified from E. coli W [PMID 13412646, 6378903, 3042781].
9. H+ + meso-diaminopimelate => L-lysine + CO2 (EC 4.1.1.20; DIAMINOPIMDECARB-RXN)
   enzyme: diaminopimelate decarboxylase, encoded by lysA (b2838); cofactors: pyridoxal 5'-phosphate; activated by 2,3-dimercaptopropan-1-ol; inhibited by L-lysine, L-glutamate (competitive), 1,2-diaminopropanoate (competitive), L-cystine (competitive), alpha-aminopimelate (competitive), penicillamine; Km meso-diaminopimelate 2000 µM, meso-diaminopimelate 970 µM, meso-diaminopimelate 1700 µM; kcat meso-diaminopimelate 55 /s; evidence: experimental, PMID 14343156, 10625645, 11856852, 25986217, 26921318. Note: Purification reported in [PMID 14343156] used an E. coli W strain, ATCC 9637.

Genes (12): thrA, lysC, metL, asd, dapA, dapB, dapD, argD, serC, dapE, dapF, lysA

Identifier: DAPLYSINESYN-PWY
Synonyms: L-lysine and L-diaminopimelate biosynthesis
Pathway class: Lysine Biosynthesis
Part of: superpathway of L-lysine, L-threonine and L-methionine biosynthesis I
Linked pathways: meso-diaminopimelate -> peptidoglycan biosynthesis I (meso-diaminopimelate containing)
Evidence: experimental

Summary:
A metabolic connection joins synthesis of an amino acid, lysine, to synthesis of cell wall material. Diaminopimelate is a precursor both for lysine and for cell wall components. The synthesis of lysine, methionine and threonine share two reactions at the start of the three pathways, the reactions converting L-aspartate to L-aspartate semialdehyde. The first reaction, aspartate kinase, is carried out by three isozymes, one specific for synthesis of each end product amino acid. Each of the three aspartate kinase isozymes is regulated by its corresponding end product amino acid.
